Mivacurium
Homo sapiens, Comparative Toxicogenomics Database, MeSH D000077590

Interactions in context:
- BCHE affects the susceptibility to Mivacurium (PMID 16884476, 18399847, 9024049)
- BCHE gene mutant form results in increased susceptibility to Mivacurium (PMID 25054547)
- BCHE gene polymorphism affects the susceptibility to Mivacurium (PMID 16788378)
- BCHE protein affects the susceptibility to Mivacurium (PMID 15688329)
- Mivacurium inhibits the reaction [Acetylcholine results in increased activity of [CHRNA3 protein binds to CHRNB2 protein]] (PMID 16931985)
- Mivacurium inhibits the reaction [Acetylcholine results in increased activity of [CHRNA3 protein binds to CHRNB4 protein]] (PMID 16931985)
- Mivacurium inhibits the reaction [Acetylcholine results in increased activity of [CHRNA4 protein binds to CHRNB2 protein]] (PMID 16931985)
- Mivacurium inhibits the reaction [Acetylcholine results in increased activity of CHRNA7 protein] (PMID 16931985)

Effects on cell and tissue processes:
- Mivacurium results in increased histamine secretion mediated by immunoglobulin (PMID 1373287)
